foxp2 (ZFIN:ZDB-GENE-041203-2)
GO-CAM causal activity model. Organism: Danio rerio.

Annotated activities:
- foxp2 acts causally upstream of or within response to ethanol [direct assay: PMID 23800254]